Organism: Enterobacter sp. (strain 638)

Member: 8-amino-7-oxononanoate synthase, gene bioF (Ent638_1267), UniProt A4W8B8, EC 2.3.1.47
  6-carboxyhexanoyl-[ACP] + L-alanine + H(+) = (8S)-8-amino-7-oxononanoate + holo-[ACP] + CO2 [RHEA:42288]
  Cofactors: pyridoxal 5'-phosphate
  Function: Catalyzes the decarboxylative condensation of pimeloyl-[acyl-carrier protein] and L-alanine to produce 8-amino-7-oxononanoate (AON), [acyl-carrier protein], and carbon dioxide.
  Evidence for the pathway: by sequence model

Sub-pathway: biotin from 7,8-diaminononanoate
Step 2 of 2: Biotin synthase, gene bioB (Ent638_1266), UniProt A4W8B7, EC 2.8.1.6
  (4R,5S)-dethiobiotin + (sulfur carrier)-SH + 2 reduced [2Fe-2S]-[ferredoxin] + 2 S-adenosyl-L-methionine = (sulfur carrier)-H + biotin + 2 5'-deoxyadenosine + 2 L-methionine + 2 oxidized [2Fe-2S]-[ferredoxin] [RHEA:22060]
  Cofactors: [4Fe-4S] cluster, [2Fe-2S] cluster
  Function: Catalyzes the conversion of dethiobiotin (DTB) to biotin by the insertion of a sulfur atom into dethiobiotin via a radical-based mechanism.
  Evidence for the pathway: by sequence model

Pathway: biotin biosynthesis (cofactor biosynthesis) in Enterobacter sp. (strain 638).
